Possible Homo sapiens genes, matched automatically to the figure's text: MSC, CTNNB1, BMP2, TCF7, CEBPB, SMAD3, XBP1, MIR155, SOX9, EGR2, KLF3, FBXW7, CTBP1, CTBP2, EBF1, KLF5, MNAT1, SETDB1, FOXC2, EBP, PER2, RBP1, HIF1A, LPIN1, NFATC4, BSCL2, LEP, FABP4, AGPAT2, PLIN1, LPL, ATG5, TXNIP, ATG7
Possible Mus musculus genes, matched automatically to the figure's text: Msc, Ctnnb1, Zfp423, Bmp2, Tcf7, Cebpb, Smad3, Xbp1, Mir155, Sox9, Egr2, Klf3, Fbxw7, Ctbp1, Ctbp2, Ebf1, Klf5, Mnat1, Setdb1, Foxc2, Sirt2, Ebp, Per2, Rbp1, Hif1a, Lpin1, Nfatc4, Bscl2, Lep, Fabp4, Agpat2, Plin1, Lpl, Atg5, Txnip, Atg7

Caption: Several transcription factors identified in the regulators study and two genes upregulated in Iberian pigs (PREF1 and GLUT4) are involved in the adipogenesis pathway. Most of them are involved in PPARG expression or activation.
Paper: Comparative Analysis of Muscle Transcriptome between Pig Genotypes Identifies Genes and Regulatory Mechanisms Associated to Growth, Fatness and Metabolism. Miriam Ayuso, et al. PLoS One. 2015;10(12):e0145162. PMC4687939, F6
Pathway figure: Comparative Analysis of Muscle Transcriptome between Pig Genotypes Identifies Genes and Regulatory Mechanisms Associated to Growth, Fatness and Metabolism
